Organisms with evidence: Arabidopsis thaliana, Catharanthus roseus, Chrysosplenium americanum, Eustoma grandiflorum, Flaveria bidentis, Flaveria chlorifolia, Medicago sativa, Petunia x hybrida, Pisum sativum, Pueraria montana, Sesbania rostrata, Vigna radiata
Source: PlantCyc 17.0

Reactions in order (part 5 of 6):
38. (E)-4-coumaroyl-CoA + kaempferol 3-O-β-D-glucosyl-(1->2)-glucosyl-(1->2)-β-D-glucoside => kaempferol 3-O-[6-(4-coumaroyl)-β-D-glucosyl-(1->2)-glucosyl-(1->2)-β-D-glucoside + coenzyme A (EC 2.3.1.173)
   enzyme: flavonol 3-O-triglucoside O-coumaroyltransferase [Pisum sativum], gene not recorded; evidence: PMID 145116. Note: The enzymatic activity catalyzing the acylation of kaempferol 3-triglucoside has been found in crude enzyme extracts from seedlings of Pisum sativum. The flavonol 3-O-triglucoside O-coumaroyltransferase transfers the p-coumaroyl residue of p-coumaroyl-CoA to the 6'''-position of the kaempferol 3-triglucoside forming the corresponding kaempferol 3-O-[6-(4-coumaroyl)-β-D-glucosyl-(1->2)-glucosyl-(1->2)-β-D-glucoside. The crude enzyme was also able to use quercetin 3-triglucoside as acceptable substrate.
39. (+)-dihydrokaempferol + a reduced [NADPH-hemoprotein reductase] + dioxygen => (+)-taxifolin + an oxidized [NADPH-hemoprotein reductase] + H2O + H+ (EC 1.14.14.82)
   enzyme: (+)-dihydrokaempferol 3'-hydroxylase [Catharanthus roseus], encoded by AJ011862; evidence: PMID 10476065. Note: The cDNA encoding flavonoid 3',5'-hydroxylase (F3'5'H) in Catharanthus roseus has been isolated and its molecular function determined by recombinant expression in Escherichia coli. The enzyme is a cytochrome P450 monooxygenase (CYP75A8) and was able to convert naringenin into both eriodictyol (3'-hydroxylation) and pentahydroxyflavanone (3'5'-hydroxylation). A detailed kinetic analysis indicated that eriodictyol was not further 5'-hydroxylated to form pentahydroxyflavanone until the supply of naringenin to produce eriodictyol was depleted. The best substrate was found to be naringenin (Km = 7 uM). The enzyme also 3',5'-hydroxylated with descending efficiency other 4'hydroxylated compounds such as apigenin, kaempferol, and dihydrokaempferol and the 3',4'-hydroxylated compounds luteolin, quercetin and dihydroquercetin. The enzyme has been located to the internal phloem of flower buds indicating that it is not attached to a multienzyme complex containing chalcone synthase which has been found in the upper epidermis of petals.
   enzyme: flavonoid 3'-hydroxylase [Zea mays], encoded by Zm00001d017077; evidence: PMID 21385724. Note: This protein is associated with the pr1 locus.
   enzyme: flavonoid 3'-monooxygenase, encoded by POPTR_0006s03180.1; evidence: PMID 18316744, 22160716. Note: Please note that this protein was characterized from the hybrid Populus alba x Populus grandidentata (Taxonomy ID: 228933). p-Coumaroyl-CoA 3-hydroxylase (C3H) is a cytochrome P450-dependent monooxygenase that catalyzes the 3'-hydroxylation of p-coumaroyl shikimate and p-coumaroyl quinate. RNA interference mediated suppression of C3H expression leaded to a significant decrease in total lignin content and shift in lignin monomer composition, favoring the generation of p-hydroxyphenyl units at the expense of guaiacyl units while the proportion of syringyl moieties remained constant. Suppression of C3H also resulted in the accumulation of substantial pools of 1-O-p-coumaroyl-beta-d-glucoside and other phenylpropanoid glycosides, and p-coumaroyl shikimate. These results support the involvement of C3H in the lignin biosynthetic pathway, in particular of C3H3. In addition, Chen et al. showed that C3H3 forms membrane protein complexes with C4H1 and C4H2, and that these proteins were related to the convertion of p-coumaric acid to caffeic acid and p-coumaroyl shikimic acid to caffeoyl shikimic acid. Cinnamic acid 4-hydroxylation was also mediated by the same protein complexes. These results indicated that these membrane protein complexes are involved in monolignol biosynthesis.
   enzyme: flavonoid 3'-hydroxylase [Petunia x hybrida], encoded by Ht1; evidence: PMID 10504566. Note: A cDNA was isolated encoding the flavonoid 3'-hydroxylase (F3'H) which is a cytochrome P450-dependent monoxygenase of the CYP75B2 family that catalyzes the hydroxylation of both naringenin to eriodictyol and dihydrokaempferol to dihydroquercetin. The molecular function of the enzyme was confirmed by complementing a Petunia mutant being homozygous recessive for the Ht1 locus encoding the flavonoid 3'-hydroxylase. The recombinant protein obtained from yeast expressed F3'H activity converting naringenin to eriodictyol. From the two genetic loci in Petunia (Ht1, Ht2) encoding a flavonoid 3'-hydroxylase Ht1 is expressed in all parts of the corolla whereas Ht2 is restrictively expressed in the corolla tube and only when Ht1 is recessive.
   enzyme: flavonoid 3-hydroxylase [Arabidopsis thaliana], encoded by CYP75B1 (AT5G07990); evidence: PMID 11030432. Note: TargetP location: * The gene encoding the flavonoid 3'-hydroxylase in Arabidopsis thaliana was isolated and its molecular function verfied by recombinant expression in yeast. The enzyme converted both naringenin and dihydrokaempferol into the corresponding 3',4'-hydroxylated products, i.e. eriodictyol and dihydroquercetin respectively. The enzyme has been characterized as a cytochrome P450-dependent monooxygenase and was highly expressed in senescing leaves, flowers and siliques
40. (+)-taxifolin + dioxygen + a reduced [NADPH-hemoprotein reductase] => (+)-dihydromyricetin + an oxidized [NADPH-hemoprotein reductase] + H2O (EC 1.14.13)
   enzyme: (+)-taxifolin 5'-hydroxylase [Catharanthus roseus], encoded by AJ011862; evidence: PMID 10476065. Note: The cDNA encoding flavonoid 3',5'-hydroxylase (F3'5'H) in Catharanthus roseus has been isolated and its molecular function determined by recombinant expression in Escherichia coli. The enzyme is a cytochrome P450 monooxygenase (CYP75A8) and was able to convert naringenin into both eriodictyol (3'-hydroxylation) and pentahydroxyflavanone (3'5'-hydroxylation). A detailed kinetic analysis indicated that eriodictyol was not further 5'-hydroxylated to form pentahydroxyflavanone until the supply of naringenin to produce eriodictyol was depleted. The best substrate was found to be naringenin (Km = 7 uM). The enzyme also 3',5'-hydroxylated with descending efficiency other 4'hydroxylated compounds such as apigenin, kaempferol, and dihydrokaempferol and the 3',4'-hydroxylated compounds luteolin, quercetin and dihydroquercetin. The enzyme has been located to the internal phloem of flower buds indicating that it is not attached to a multienzyme complex containing chalcone synthase which has been found in the upper epidermis of petals.
41. (+)-dihydromyricetin + 2-oxoglutarate + dioxygen => myricetin + succinate + CO2 + H2O (EC 1.14.20.6)
   no enzyme is linked to this step in the database
42. S-adenosyl-L-methionine + myricetin => H+ + laricitrin + S-adenosyl-L-homocysteine (EC 2.1.1.267)
   enzyme: myricetin 3'-O-methyltransferase [Mesembryanthemum crystallinum], encoded by G-27147; activated by Zn2+, Mg2+, Ca2+, Co2+; inhibited by Cu2+; evidence: PMID 12941960, 18342334. Note: The cDNA encoding for a cation (Mg2+) dependent phenylpropanoid and flavonoid O-methyltransferase (PFOMT) was identified by screening a cDNA library generated from irradiated leaves of Mesembryanthemum crystallinum using the caffeoyl-CoA OMT (CCoAOMT) from Stellaria longipes as probe. The gene was recombinant expressed in E. coli, partially purified and catalytic properties of the enzyme determined. Both partially purified native PFOMT and partially purified heterologous PFOMT were functional characterized and confirmed the promiscuous nature of the enzyme(s) with regard to substrate specificity which distinguishes PFOMT from the other members of the more substrate specific class I OMT's. It could be demonstrated that the recombinant PFOMT catalyzed single as well as dual O-methylation(s) with alternating regio-specificity in dependence on the substrates. However, PFOMT catalyzed O-methylation was restricted to the meta-position of aromatic vicinal dihydroxy groups. PFOMT catalyzed the single O-methylation of the flavonoid quercetin to yield isorhamnetin as well as the phenylpropanoids trans-caffeate, 1-O-caffeoyl-β-D-glucose and caffeoyl-CoA to form ferulate, 1-O-feruloyl-β-D-glucose and feruloyl-CoA, respectively. Especially the O-methylation of 1-O-caffeoyl-β-D-glucose is very unique and had not yet been reported. Furthermore, PFOMT catalyzed dual sequential O-methylations of the flavonoids quercetagetin, myricetin and gossypetin generating quercetagetin 3',6-dimethyl ether, syringetin and gossypetin 3',8-dimethyl ether via corresponding monomethylated intermediates which is also a unique feature of the PFOMT compared to other class I OMT's. The PFOMT has been suggested to form a subclade within the class I OMT's based on its broad substrate acceptance and phylogenetic analysis. Using site-directed mutagenesis, in silico docking experiments and crystalized PFOMT the reason behind the broad substrate range catalyzed by the dimeric PFOMT was found to lay in the structure of the N-terminus and a variable loop near the C-terminus. Only small changes in these two regions transformed the broad substrate specificity of the PFOMT into the narrow substrate specificity of a CCoAOMT.
   enzyme: myricetin 3'-O-methyltransferase [Oryza sativa], encoded by ROMT-9 (Os08g0157500); evidence: PMID 8651913, 16412485, 26082402, 17943312. Note: The ROMT-9 gene of rice was the second rice O-methyltransferase (OMT)-encoding gene to be characterized, after the NOMT gene, which encodes EC 2.1.1.232, naringenin 7-O-methyltransferase and participates in sakuranetin biosynthesis. The ROMT-9 gene was one of 19 genes containing a class 2 OMT domain found in the rice genome. It has the same binding site as EC 2.1.1.68, caffeate O-methyltransferase from Medicago sativa except for one amino-acid difference, an L-valine instead of an L-isoleucine. The gene was expressed in root, stem and leaf tissue. The gene was amplified from cDNA with a His6 tag and expressed in Escherichia coli, and the recombinant protein was purified to near homogeneity. Incubation of the purified protein with several substrates showed that it methylated 3'-hydroxylated flavonoids, including the flavanols (-)-catechin, myricetin and (+)-taxifolin, the flavanone (2S)-eriodictyol, and the flavones quercetin and luteolin, but not on flavonoids that lacked a 3'-OH group. Analysis of the products confirmed that they were methylated on the 3'-OH group. Kinetic analysis determined that the enzyme prefers flavonol or flavone to flavanone substrates. The enzyme was also unable to act on tamarixetin, (a quercetin derivative with a 4' methoxy group), but could act on rhamnetin (a quercetin derivative with a 7-methoxy group). In that study it was reported that the enzyme could transfer only one methyl group to myricetin (which also contains a 5'-OH group) and could not produce further methylation in other positions ad thus the enzyme was defined as a flavonoid 3'-O-methyltransferase. A subsequent study determined that ROMT-9 participates in tricin biosynthesis in rice. A rice T-DNA insertion mutant for ROMT-9 showed 46% reduction in tricin accumulation compared with the wild-type, while luteolin and selgin were increased by 6 and 9.5 times, respectively. Interestingly, incubation of the purified methyltransferase with selgin resulted in its conversion to tricin, suggesting that ROMT-9 also has 5'-hydroxylase activity, contradictory to the previous report. However, it is possible that other methyltransferases are responsible for the 5'-hydroxylation reaction, as both ROMT-15 and -ROMT-17were reported to hydroxylate myricetin and tricetin on both the 3' and the 5' hydroxyl groups. EC 2.1.1.267, flavonoid 3′,5′-methyltransferase
   enzyme: myricetin O-methyltransferase [Catharanthus roseus], encoded by CrOMT2; evidence: PMID 12482447. Note: The enzyme catalyzing the 3'- and 5'-methylation of the B-ring in myricetin to form syringetin via laricitrin has been isolated from cell suspension cultures of Catharanthus roseus. The molecular function was confirmed through recombinant expression of the enzyme in E. coli. The enzyme, i.e. myricetin O-methyltransferase catalyzed two successive O-methylations of the same substrate, which is not commonly found among methyltransferases. Beside myricetin its dihydro-derivative dihydromyricetin was also accepted as substrate and successively O-methylated at the 3'-and 5'-position.
   enzyme: myricetin 3'-O-methyltransferase [Oryza sativa], encoded by ROMT-15; evidence: PMID 16412485, 17943312. Note: The ROMT-15 gene was one of 19 genes an O-methyltransferase (OMT) domain found in the rice genome. It was one of only two class I OMTs, which resemble EC 2.1.1.104, caffeoyl-CoA O-methyltransferase. Real-time PCR showed that the gene was expressed in stem and roots more than in other tissues. The gene was later cloned with as a glutathione S-transferase (GST) tag and expressed in Escherichia coli, and the recombinant protein was purified. Assays with potential substrates showed that the enzyme was active with both trans-caffeoyl-CoA and flavonoids. had the highest activity with 7,8-dihydroxyflavone, followed by myricetin, trans-caffeoyl-CoA, luteolin, tricetin, and 5-hydroxyferulate. The enzyme could not utilize the flavanones (2S)-naringenin, (+)-taxifolin and (2S)-eriodictyol, the flavone apigenin, and the flavonol kaempferol, suggesting that 2,3-double bond and hydroxyl groups at positions 3' and 4' are both required for catalytic activity. When acting on most flavonoids, the enzyme catalyzed a 3'-hydroxylation. However, after acting on tricetin and on myricetin, forming selgin and laricitrin, respectively, the enzyme catalyzed the 5'-hydroxylation of the prduct, forming tricin and syringetin, respectively. This activity is known as EC 2.1.1.175, tricin synthase. Unlike the wheat enzyme EC 2.1.1.169, tricetin 3′,4′,5′-O-trimethyltransferase, the enzyme did not catalyze a third hydroxylation reaction on tricin. The activity of the enzyme is metal-dependent, and Mg2+ is the best cation for catalytic activity, followed by Co2+ and Mn2+.
   enzyme: myricetin 3'-O-methyltransferase [Solanum habrochaites], encoded by MOMT1; evidence: PMID 21343428. Note: Utilizing a bioinformatics approach by screening a trichome EST library from secreting and storage glands of Solanum habrochaites a flavonol 3'/5'-methyltransferase (MOMT1) was identified and biochemically characterized. The cDNA encoding the flavonol 3'/5'-methyltransferase was expressed in Escherichia coli, purified to near homogeneity and its catalytic data obtained in assays with a collection of non-methylated and partially methylated flavonols. MOMT1 was able to methylate the 3'-position of myricetin to form laricitrin and further methylate the 5'-position of laricitrin yielding syringetin. In addition MOMT1 from Solanum habrochaites catalyzed the 3'-position of quercetin forming isorhamnetin, 3-O-methylquercetin to generate 3,3'-dimethylquercetin and rhamnetin yielding 7,3'-dimethylquercetin. However, MOMT1 did not methylate kaempferol or derivatives thereof confirming the classification as 3'/5'-methyltransferase. The flavonol 3'/5'-methyltransferase was active without Mg2+ or Mn2+. MOMT1 was only found in trichomes of Solanum habrochaites and was 3 to 12 fold higher expressed in secreting glands (type 1/4 glands) than in storage glands (type 6 glands).
   enzyme: myricetin 3'-O-methyltransferase [Arabidopsis thaliana], encoded by OMT1 (AT5G54160); evidence: PMID 10700397, 12777055. Note: This enzyme has been shown to act as a 3'-O-methyltransferase on a variety of substrates, based both on in vitro assays and mutant phenotypes. The substrates characterized to date are quercetin [PMID 10700397, 12777055], myricetin, and caffeic acid, 5-OH-ferulic acid, 5-OH-coniferaldehyde, and 5-OH-coniferyl alcohol. Another papers identifies the enzyme as a flavonol 3'-methyltransferase.
43. S-adenosyl-L-methionine + laricitrin => syringetin + S-adenosyl-L-homocysteine + H+ (EC 2.1.1.267)
   enzyme: laricitrin 5'-O-methyltransferase [Mesembryanthemum crystallinum], encoded by G-27147; activated by Co2+, Ca2+, Zn2+, Mg2+; inhibited by Cu2+; evidence: PMID 12941960, 18342334. Note: The cDNA encoding for a cation (Mg2+) dependent phenylpropanoid and flavonoid O-methyltransferase (PFOMT) was identified by screening a cDNA library generated from irradiated leaves of Mesembryanthemum crystallinum using the caffeoyl-CoA OMT (CCoAOMT) from Stellaria longipes as probe. The gene was recombinant expressed in E. coli, partially purified and catalytic properties of the enzyme determined. Both partially purified native PFOMT and partially purified heterologous PFOMT were functional characterized and confirmed the promiscuous nature of the enzyme(s) with regard to substrate specificity which distinguishes PFOMT from the other members of the more substrate specific class I OMT's. It could be demonstrated that the recombinant PFOMT catalyzed single as well as dual O-methylation(s) with alternating regio-specificity in dependence on the substrates. However, PFOMT catalyzed O-methylation was restricted to the meta-position of aromatic vicinal dihydroxy groups. PFOMT catalyzed the single O-methylation of the flavonoid quercetin to yield isorhamnetin as well as the phenylpropanoids trans-caffeate, 1-O-caffeoyl-β-D-glucose and caffeoyl-CoA to form ferulate, 1-O-feruloyl-β-D-glucose and feruloyl-CoA, respectively. Especially the O-methylation of 1-O-caffeoyl-β-D-glucose is very unique and had not yet been reported. Furthermore, PFOMT catalyzed dual sequential O-methylations of the flavonoids quercetagetin, myricetin and gossypetin generating quercetagetin 3',6-dimethyl ether, syringetin and gossypetin 3',8-dimethyl ether via corresponding monomethylated intermediates which is also a unique feature of the PFOMT compared to other class I OMT's. The PFOMT has been suggested to form a subclade within the class I OMT's based on its broad substrate acceptance and phylogenetic analysis. Using site-directed mutagenesis, in silico docking experiments and crystalized PFOMT the reason behind the broad substrate range catalyzed by the dimeric PFOMT was found to lay in the structure of the N-terminus and a variable loop near the C-terminus. Only small changes in these two regions transformed the broad substrate specificity of the PFOMT into the narrow substrate specificity of a CCoAOMT.
   enzyme: myricetin O-methyltransferase [Catharanthus roseus], encoded by CrOMT2; evidence: PMID 12482447. Note: The enzyme catalyzing the 3'- and 5'-methylation of the B-ring in myricetin to form syringetin via laricitrin has been isolated from cell suspension cultures of Catharanthus roseus. The molecular function was confirmed through recombinant expression of the enzyme in E. coli. The enzyme, i.e. myricetin O-methyltransferase catalyzed two successive O-methylations of the same substrate, which is not commonly found among methyltransferases. Beside myricetin its dihydro-derivative dihydromyricetin was also accepted as substrate and successively O-methylated at the 3'-and 5'-position.
   enzyme: laricitrin 5'-O-methyltransferase [Oryza sativa], encoded by ROMT-15; evidence: PMID 16412485, 17943312. Note: The ROMT-15 gene was one of 19 genes an O-methyltransferase (OMT) domain found in the rice genome. It was one of only two class I OMTs, which resemble EC 2.1.1.104, caffeoyl-CoA O-methyltransferase. Real-time PCR showed that the gene was expressed in stem and roots more than in other tissues. The gene was later cloned with as a glutathione S-transferase (GST) tag and expressed in Escherichia coli, and the recombinant protein was purified. Assays with potential substrates showed that the enzyme was active with both trans-caffeoyl-CoA and flavonoids. had the highest activity with 7,8-dihydroxyflavone, followed by myricetin, trans-caffeoyl-CoA, luteolin, tricetin, and 5-hydroxyferulate. The enzyme could not utilize the flavanones (2S)-naringenin, (+)-taxifolin and (2S)-eriodictyol, the flavone apigenin, and the flavonol kaempferol, suggesting that 2,3-double bond and hydroxyl groups at positions 3' and 4' are both required for catalytic activity. When acting on most flavonoids, the enzyme catalyzed a 3'-hydroxylation. However, after acting on tricetin and on myricetin, forming selgin and laricitrin, respectively, the enzyme catalyzed the 5'-hydroxylation of the prduct, forming tricin and syringetin, respectively. This activity is known as EC 2.1.1.175, tricin synthase. Unlike the wheat enzyme EC 2.1.1.169, tricetin 3′,4′,5′-O-trimethyltransferase, the enzyme did not catalyze a third hydroxylation reaction on tricin. The activity of the enzyme is metal-dependent, and Mg2+ is the best cation for catalytic activity, followed by Co2+ and Mn2+.
   enzyme: laricitrin 5'-O-methyltransferase [Solanum habrochaites], encoded by MOMT1; evidence: PMID 21343428. Note: Utilizing a bioinformatics approach by screening a trichome EST library from secreting and storage glands of Solanum habrochaites a flavonol 3'/5'-methyltransferase (MOMT1) was identified and biochemically characterized. The cDNA encoding the flavonol 3'/5'-methyltransferase was expressed in Escherichia coli, purified to near homogeneity and its catalytic data obtained in assays with a collection of non-methylated and partially methylated flavonols. MOMT1 was able to methylate the 3'-position of myricetin to form laricitrin and further methylate the 5'-position of laricitrin yielding syringetin. In addition MOMT1 from Solanum habrochaites catalyzed the 3'-position of quercetin forming isorhamnetin, 3-O-methylquercetin to generate 3,3'-dimethylquercetin and rhamnetin yielding 7,3'-dimethylquercetin. However, MOMT1 did not methylate kaempferol or derivatives thereof confirming the classification as 3'/5'-methyltransferase. The flavonol 3'/5'-methyltransferase was active without Mg2+ or Mn2+. MOMT1 was only found in trichomes of Solanum habrochaites and was 3 to 12 fold higher expressed in secreting glands (type 1/4 glands) than in storage glands (type 6 glands).
44. (+)-dihydrokaempferol + dioxygen + a reduced [NADPH-hemoprotein reductase] => (+)-dihydromyricetin + an oxidized [NADPH-hemoprotein reductase] + H2O + H+ (EC 1.14.14.81)
   enzyme: flavonoid 3',5'-hydroxylase [Catharanthus roseus], encoded by AJ011862; inhibited by kaempferol, quercetin; evidence: PMID 10476065. Note: The cDNA encoding flavonoid 3',5'-hydroxylase (F3'5'H) in Catharanthus roseus has been isolated and its molecular function determined by recombinant expression in Escherichia coli. The enzyme is a cytochrome P450 monooxygenase (CYP75A8) and was able to convert naringenin into both eriodictyol (3'-hydroxylation) and pentahydroxyflavanone (3'5'-hydroxylation). A detailed kinetic analysis indicated that eriodictyol was not further 5'-hydroxylated to form pentahydroxyflavanone until the supply of naringenin to produce eriodictyol was depleted. The best substrate was found to be naringenin (Km = 7 uM). The enzyme also 3',5'-hydroxylated with descending efficiency other 4'hydroxylated compounds such as apigenin, kaempferol, and dihydrokaempferol and the 3',4'-hydroxylated compounds luteolin, quercetin and dihydroquercetin. The enzyme has been located to the internal phloem of flower buds indicating that it is not attached to a multienzyme complex containing chalcone synthase which has been found in the upper epidermis of petals.
45. (+)-dihydrokaempferol + 2-oxoglutarate + dioxygen => kaempferol + succinate + CO2 + H2O + H+ (EC 1.14.20.6)
   enzyme: kaempferol synthase [Arabidopsis thaliana], encoded by FLS (AT5G08640); evidence: PMID 9112784, 12126705. Note: The gene encoding the flavonol synthase (FLS) involved in flavonoid biosynthesis was identified in Arabidopsis thaliana. The enzyme was recombinant expressed in E. coli and characterized. The purified enzyme catalyzed the formation of quercetin and kaempferol from its corresponding dihydroflavonol precursors.
   enzyme: dihydrokaempferol synthase [Citrus unshiu], encoded by FLS; evidence: PMID 12180990, 12620339. Note: The cDNA encoding a bifunctional flavonol synthase/flavanone 3-dioxygenase (FLS) in Citrus unshiu was identified, cloned and recombinantly expressed in E. coli. The recombinant expressed protein was biochemically characterized and shown to belong to the 2-oxoglutarate-dependent dioxygenases (2-ODD). Two amino acid residues (Gly68, Gly261), probably involved in the correct folding of the protein, are highly conserved in all 2-ODD's and shown to be irreplaceable for enzyme activity in the Citrus FLS by site-directed mutagenesis. The recombinant protein acting as flavonol synthase (FLS) was able to catalyze the desaturation of both (+)-dihydrokaempferol and (+)-taxifolin to yield kaempferol and quercetin, respectively. In addition, FLS was shown to have a second enzymatic activity of flavanone 3-dioxygenase and was able to carry out the catalysis of the flavanones (2S)-naringenin and its unusual isomer (2R)-naringenin to form (+)-dihydrokaempferol and (-)-dihydrokaempferol, respectively.
   enzyme: flavonol synthase [Equisetum arvense], encoded by FLS; evidence: PMID 21353683. Note: Enzyme extract from infertile shoots of E. arvense was gel filtered and the fraction was radioactively labelled for flavonoid products. The enzyme fractions were then analyzed on TLC and autoradiography followed by biochemical characterization. The addition of Fe2+, 2 oxolgutarate and ascorbate to the labelled naringenin produced the dihydrokaempferol indicating the presence of flavanone 3β-hydrolase (FHT), this is followed by desaturation to form kaempferol catalyzed by the enzyme flavonol synthase (FLS) which also catalyzes the formation of quercetin.
   enzyme: kaempferol synthase [Ginkgo biloba], encoded by FLS1; activated by salicylate, 2-chloroethylphosphonate, 2-cis-abscisate, sucrose; evidence: PMID 21643949. Note: The cDNA encoding a bifunctional flavonol synthase (FLS1) in Ginkgo biloba was obtained by the method of rapid amplification of cDNA ends (RACE). The cDNA was subcloned and recombinantly expressed in E. coli and the protein was biochemically characterized. The enzyme belongs to the 2-oxoglutarate-dependent dioxygenases (2-ODD), shows high homology to plant 2-ODD's and contains the four conserved domains typical for this enzyme class, e.g. motif for ligating ferrous iron and motif participating in the 2-oxoglutarate binding. FLS1 was expressed in all tissues tested but had the highest expression levels in mature leaves. It could be demonstrated that biotic and abiotic stress such as cold, UV-B, sucrose, 2-chloroethylphosphonate, salicylate and 2-cis-abscisate strongly induced FLS1 in all tissues of Ginkgo. In vitro assays of the purified recombinant protein revealed the bifunctional nature of FLS1 in Ginkgo biloba, as it catalyzed both the conversion of (2S)-naringenin to (+)-dihydrokaempferol (flavanone 3-dioxygenase) and (+)-dihydrokaempferol to kaempferol (flavanol synthase).
   enzyme: dihydrokaempferol 2-oxoglutarate-dependent dioxygenase [Fagopyrum tataricum], encoded by FLS1; evidence: PMID 22563787. Note: The gene encoding the flavonol synthase, i.e. taxifolin 2-oxoglutarate-dependent dioxygenase (FLS1) was identified in Fagopyrum tataricum, cloned and recombinantly expressed and characterized in Escherichia coli. The protein was purified to homogeneity and shown to catalyze the 2-oxoglutarate dependent oxygenation of (+)-taxifolin to form quercetin and (+)-dihydrokaempferol to yield kaempferol. The results indicated (+)-taxifolin as the primary substrate for the taxifolin 2-oxoglutarate-dependent dioxygenase. A 3D structure modeled after an anthocyanidin synthase from Arabidopsis thaliana revealed typical 2-oxoglutarate-dependent dioxygenase (2-ODD) domains containing the conserved iron-binding and 2-oxoglutarate-binding sites. Generally, FLS1 was rich in random coils and α-helices and a nine-residue α-helix present at the N-terminus of FLS1 was proposed to contribute to protein conformation and catalytic activity. FLS1 was found to be expressed in an organ-specific manner. Although present in all organs investigated FLS1 was highly expressed in leaves and flowers, to a lower extend in stems and the least expressed in flower buds and immature seeds. These expression patterns coincide with the developmental accumulation of rutin and other flavonoids indicating the involvement of FLS1 in rutin biosynthesis in tartary buckwheat.

The pathway described above is: superpathway of flavones and derivatives biosynthesis (part 5 of 6)
